# Novamethymycin
KEGG compound C20741

Properties:
  Formula: C25H43NO8
  Exact mass: 485.2989
  Mol weight: 485.61

Reactions:
  10-Deoxymethymycin + 4 Reduced ferredoxin + 4 H+ + 2 Oxygen <=> Novamethymycin + 4 Oxidized ferredoxin + 2 H2O (R10628, EC 1.14.15.33, 1.14.13.185)

Pathways:
  Biosynthesis of 12-, 14- and 16-membered macrolides (map00522)
  Biosynthesis of secondary metabolites (map01110)

Classification:
  Lipids > PK  Polyketides > PK04 Macrolides and lactone polyketides

Cross-references:
  PubChem: 254741209
